Plasminogen-like protein B (gene PLGLB1, UniProt Q02325, HMDBP13507); also called Plasminogen-related protein B

Organism: Homo sapiens
Specific function: May bind noncovalently to lysine binding sites present in the kringle structures of plasminogen. This may interfere with the binding of fibrin or alpha-2-antiplasmin to plasminogen and may result in the localization of activity at sites necessary for extracellular matrix destruction.
Domains: PAN_1 (PF00024)

Associated metabolites:
Fibrin

Gene Ontology:
Cellular component: extracellular region
Molecular function: serine-type endopeptidase activity

References:
PMID 15815621, PMID 15489334, PMID 1554698, PMID 1379800